Source: MetaCyc pathway diagram

Processes:
1. 2 acetyl-CoA <=> acetoacetyl-CoA + coenzyme A
   catalysed by: Erg10; acetyl-CoA acetyltransferase; mitochondrial acetyl-CoA acetyltransferase (needs or is activated by K+ [mitochondrial matrix], Na+ [mitochondrial matrix]); acetyl-CoA C-acetyltransferase; BktB; cytosolic acetyl-CoA acetyltransferase; acetoacetyl-CoA thiolase; PhaA; MvaE (inhibited by coenzyme A); AtoB (inhibited by acetoacetyl-CoA); PhbA; Thl (inhibited by 5,5'-dithio-bis-2-nitrobenzoate, butanoyl-CoA, coenzyme A, ATP, iodoacetamide)
2. H2O + acetoacetyl-CoA + acetyl-CoA => coenzyme A + H+ + HMG-CoA
   catalysed by: hydroxymethylglutaryl CoA synthase; mitochondrial hydroxymethylglutaryl-CoA synthase; hydroxymethylglutaryl-CoA synthase; hydroxymethyl glutaryl-CoA synthase; MvaS
3. 2 H+ + HMG-CoA + 2 NADPH <=> coenzyme A + (R)-mevalonate + 2 NADP+
   catalysed by: HmgA; Hmg2 [membrane] (inhibited by ergosterol [membrane]); 3-hydroxy-3-methylglutaryl coenzyme A reductase; Hmg1 [membrane] (inhibited by ergosterol [membrane]); 3-hydroxy-3-methylglutaryl-coenzyme A reductase (inhibited by cholesterol [endoplasmic reticulum membrane]); MvaE (inhibited by fluvastatin)
4. ATP + (R)-mevalonate <=> H+ + ADP + (R)-mevalonate 5-phosphate
   catalysed by: Erg12; mevalonate kinase; Mvk; mevalonate kinase (needs or is activated by (2E,6E)-farnesyl diphosphate) (inhibited by geranyl diphosphate)
5. ATP + (R)-mevalonate 5-phosphate <=> ADP + (R)-mevalonate diphosphate
   catalysed by: PMKASE [peroxisomal matrix]; phosphomevalonate kinase; Erg8 [cytoplasm]
6. ATP + (R)-mevalonate diphosphate => IPP + phosphate + CO2 + ADP
   catalysed by: Erg19; diphosphomevalonate decarboxylase (inhibited by diphosphoglycolyl proline); mevalonate diphosphate decarboxylase
7. IPP <=> DMAPP
   catalysed by: Fni; Idi1 [cytoplasm]; isopentenyl-diphosphate delta-isomerase 2 [peroxisome]; Idi (needs or is activated by Mg2+, Zn2+) (inhibited by iodoacetamide, bromohydrin of isopentenyl pyrophosphate); isopentenyl diphosphate isomerase; isopentenyl-diphosphate delta-isomerase 1 [peroxisome] (needs or is activated by Mg2+ [peroxisome]); isopentenyl pyrophosphate isomerase [chromoplast]

The pathway described above is: mevalonate pathway I (eukaryotes and bacteria)

Identifier: PWY-922
